CCT8: innate immunity interactions
Curated in InnateDB. Organism: Homo sapiens.

Complex of 16 interactors (physical association). pull down, epithelial cell, embryonic kidney cell line, PMID 21827211
Complex of 18 interactors (physical association). pull down, epithelial cell, embryonic kidney cell line, PMID 21827211